EC 2.7.7.27: glucose-1-phosphate adenylyltransferase (BRENDA) (part 3 of 15)
Reaction: ATP + alpha-D-glucose 1-phosphate = diphosphate + ADP-glucose
Stability in Solanum tuberosum: bovine serum albumin stabilizes the purified enzyme at 0.5 mg/ml [Boehlein 2008b]
Storage in Solanum tuberosum: 4°C, in 50 mM HEPES buffer, pH 7.5, 20% sucrose, 1 mM EDTA, 2 mM GSH, at least 6 weeks [Sowokinos 1982]; -80°C, majority of activity is retained for several months, mosaic AGPases derived from protein motifs normally expressed in the Zea mays endosperm and the Solanum tuberosum tuber [Boehlein 2005]
Crystal structure in Solanum tuberosum: crystals of alpha-subunit are grown in high concentrations of sulfate, resulting in the sulfate-bound, allosterically inhibited form of the enzyme. Structures of the enzyme in complex with ATP and ADP-glucose [Jin 2005]; isothermal titration calorimetry of substrate binding properties. The wild type heterotetramer possesses two distinct types of ATP binding sites, whereas the homotetrameric large/small subunit and small/small subunit variant forms only exhibit properties of one of the two binding sites. The wild type enzyme also exhibits significantly increased affinity to ATP compared to the homotetrameric enzyme forms. No stable binding is evident for glucose-1-phosphate, in the presence or absence of ATPgammaS supporting the Theorell-Chance bi-bi reaction mechanism [Cakir 2015]
Cloning in Solanum tuberosum: survey of plant species and tissues from which cDNA sequences encoding the small and large subunit of ADPG pyrophosphorylase are available [Kleczkowski 1991]; two cDNAs: AGP S2 and AGP S3 [La Cognata 1995]; The genes of both subunits of enzyme are cloned, expression in Escherichia coli strain AC70R1-504, the one cloned small subunit lacks 10 amino acids of the N-terminus, and is defined as the truncated small subunit. A new cDNA clone of the small subunit encodes a polypeptide that has 10 amino acids more at the N-terminus than the truncated small subunits [Ballicora 1995]; wild-type gene pML10 is mutated by hydroxylamine, the mutated SS gene TG-15 is expressed in Escherichia coli AC70R1-504 [Salamone 2000]; expression in Escherichia coli AC70R1-504 [Burger 2003]; expression in Escherichia coli. Different combinations of wild-type regulatory large subunit and variant forms L(UpREg1) and L(M345) are cowxpressed with wild-type catalytic small subunit and variant forms S(TG-15) and S(devo330) [Hwang 2005]; expression of mosaic AGPases composed of Solanum tuberosum tuber and Zea mays endosperm subunit fragments in Escherichia coli [Cross 2004]; mosaic AGPases derived from protein motifs normally expressed in the Zea mays endosperm and the Solanum tuberosum tuber, expression in Escherichia coli [Boehlein 2005]; DNA and amino acid sequence determination and analysis, phylogenetic analysis, and determination and analysis of rates of evolution, the number of duplications in both large and small subunit genes and document changes in the patterns of AGPase evolution over time. The AGPase large subunit family occurs early in the history of land plants, while the earliest small subunit duplication occurs after the divergence of monocots and eudicots. The large subunit also has a larger number of gene duplications than does the small subunit, overview [Georgelis 2008a]; expression of wild-type and mutant subunits and tetramers, overview [Hwang 2008]; the cDNAs of potato AGPase LS and SS are cloned into pGADT7 and pGBKT7 vectors, respectively [Tuncel 2008]; the cDNAs of potato AGPase LS and SS are PCR amplified using pML7 and pML10 plasmids as template, respectively, and ligated into pGADT7 and pGBKT7 vectors for the yeast two-hybrid assay [Baris 2009]; expression in Escherichia coli [Cakir 2015]
Purification in Solanum tuberosum: partial [Sowokinos 1982, Sowokinos 1981]; the recombinant enzyme containing the large subunit and the truncated small subunit, the recombinant enzyme containing the small subunit and the large subunit and the small subunit alone [Ballicora 1995]; partial, homotetrameric small subunit enzyme TG-15, heat shock step at 55°C [Salamone 2000]; recombinant enzyme [Burger 2003]; recombinant mosaic AGPases derived from protein motifs normally expressed in the Zea mays endosperm and the Solanum tuberosum tuber [Boehlein 2005]; the heterotetrameric plant enzyme can efficiently be purified by attachment of polyhistidine tag to the amino-terminus of the large subunit or small subunit. Polyhistidine tags do no alter enzymatic properties of the enzyme. The use of the polyhistidine-tagged large subunit will enable the facile purification of preparative amounts of the enzyme, free of potentially formed small-subunit homotetramer, for future biochemical studies [Hwang 2004]; recombinant wild-type and mutant AGPases using protamine sulfate and ammonium sulfate fractionation, followed by ion exchange and hydroxyapatite chromatography [Boehlein 2008b]
Renaturation in Solanum tuberosum: inhibition of enzyme by dithiothreitol is prevented by pre- or by coincubation with 3-phophoglycerate, but incubation of already inhibited enzyme with 3-phophoglycerate may not reverse the inhibition [Chen 2007]
Application in Solanum tuberosum: biotechnology (the results suggest that the sweetpotato ibAGP1 promoter and its transit peptide are a strong foreign gene expression system that can be used for molecular farming in potato plants) [Kim 2009]
Names used in Solanum tuberosum: AGPase [Hwang 2005, Cross 2004, Boehlein 2005, Chen 2007, Georgelis 2008a, Oliver 2008, Boehlein 2008b, Tuncel 2008, Georgelis 2009, Baris 2009]; ADP-glucose pyrophosphorylase [Ballicora 2004, Hwang 2004, Chen 2007, Georgelis 2008a, Hwang 2008, Oliver 2008, Boehlein 2008b, Tuncel 2008, Kim 2009, Georgelis 2009, Baris 2009]; ADPGlc PPase [Ballicora 2004]; adenosine diphosphate glucose pyrophosphorylase [Boehlein 2005, Boehlein 2008b]; AGPS1 [Wakuta 2013]

Protein in Zea mays: sweet corn, var. Golden Beauty [Amir 1972]; starchy maize [Plaxton 1987]; var. TX-40, TX-601; starchy maize [Fuchs 1979]; studied in [Hannah 1975, Kleczkowski 1991, Preiss 1978, Greene 1998, Salamone 2000, Burger 2003, Smidansky 2003, Ballicora 2004, Boehlein 2005, Linebarger 2005, Meyer 2004, Slewinski 2008, Boehlein 2008a, Boehlein 2008b, Georgelis 2008b, Boehlein 2010a, Boehlein 2010b]; Q941P2, GLG1 (Q947B9), LOC541902 (Q947C0) (Q941P2: small subunit; GLG1 (Q947B9): small subunit; LOC541902 (Q947C0): small subunit) [Crevillen 2003]; Q941P2, GLG1 (Q947B9), LOC541902 (Q947C0) [Johnson 2003]; Q941P2, GLG1 (Q947B9), LOC541902 (Q947C0) (two paralogous genes resulting from tetraploidization of maize genome encode for enzyme small subunit. Small subunit Bt2 encodes the endopserm cytosolic small subunit but does not contribute significantly to leaf enzyme activity. Small subunit L2 is responsible for leaf activity; Q941P2: AGP2; gene agp2; GLG1 (Q947B9): large subunit L2; gene L2; LOC541902 (Q947C0): gene Brittle-2, BT-2; gene Brittle-2, BT-2) [Roesti 2007a]; expression of large subunit in Triticum aestivum [Smidansky 2007]; LOC541902 (Q947C0) [Cossegal 2008]; SH2 (P55241) [Georgelis 2009]; LOC541902 (Q947C0), SH2 (P55241) (Q947C0, i.e. small subunit Bt2, P55241 i.e. large subunit Sh2) [Boehlein 2013, Boehlein 2015]
Natural substrates and products in Zea mays: ATP + alpha-D-glucose 1-phosphate <=> diphosphate + ADP-glucose (key regulatory enzyme of starch biosynthesis) [Amir 1972]; ATP + alpha-D-glucose 1-phosphate <=> diphosphate + ADP-glucose (first unique reaction in synthesis of alpha-1,4-glucosidic linkage) [Preiss 1978]; ATP + alpha-D-glucose 1-phosphate <=> diphosphate + ADP-glucose (one of the main regulatory steps in starch biosynthesis in plants) [Preiss 1978]; ATP + alpha-D-glucose 1-phosphate <=> diphosphate + ADP-glucose (major regulated step in the bacterial glycogen biosynthesis pathway) [Preiss 1978]; ATP + alpha-D-glucose 1-phosphate -> diphosphate + ADP-glucose (key regulatory enzyme of starch biosynthesis) [Greene 1998, Burger 2003, Smidansky 2003]; ATP + alpha-D-glucose 1-phosphate -> diphosphate + ADP-glucose (first committed step in synthesis of ADP-glucose) [Ballicora 2004]; ATP + alpha-D-glucose 1-phosphate -> diphosphate + ADP-glucose (rate-limiting step in starch biosynthesis) [Boehlein 2005]; ADP-glucose pyrophosphorylase catalyzes the rate-limiting step in seed starch biosynthesis [Smidansky 2007]; ATP + alpha-D-glucose 1-phosphate -> ADP-D-glucose + diphosphate (the enzyme is required for starch biosynthesis, while Tdy1 is not required, although tdy1-R mutant leaves retain large amounts of starch on prolonged dark treatment, consistent with a defect in starch catabolism, overview) [Slewinski 2008]; ATP + alpha-D-glucose 1-phosphate <=> ADP-D-glucose + diphosphate (AGPase, a key regulatory enzyme in starch biosynthesis, is highly regulated, effects of substrates, detailed overview) [Boehlein 2008a]; ATP + alpha-D-glucose 1-phosphate <=> ADP-D-glucose + diphosphate [Boehlein 2008b, Georgelis 2008b]; ADP-glucose pyrophosphorylase catalyzes a rate-limiting step in starch synthesis. The heat lability of maize endosperm AGPase contributes to yield loss caused by heat stress, overview [Georgelis 2008b]; ATP + alpha-D-glucose 1-phosphate -> diphosphate + ADP-glucose [Cossegal 2008, Georgelis 2009, Boehlein 2010a, Boehlein 2010b]
Substrates and products in Zea mays: ATP + alpha-D-glucose 1-phosphate <=> diphosphate + ADP-glucose (specific for ATP) [Amir 1972]; ATP + alpha-D-glucose 1-phosphate <=> diphosphate + ADP-glucose (not: TTP) [Amir 1972]; ATP + alpha-D-glucose 1-phosphate <=> diphosphate + ADP-glucose (no substrate is UTP) [Amir 1972]; ATP + alpha-D-glucose 1-phosphate <=> diphosphate + ADP-glucose [Plaxton 1987, Kleczkowski 1991, Preiss 1978]; ATP + alpha-D-glucose 1-phosphate -> diphosphate + ADP-glucose [Fuchs 1979, Hannah 1975, Preiss 1978, Crevillen 2003, Greene 1998, Salamone 2000, Burger 2003, Smidansky 2003, Johnson 2003, Ballicora 2004, Boehlein 2005, Boehlein 2013, Boehlein 2015]; ATP + alpha-D-glucose 1-phosphate -> ADP-D-glucose + diphosphate [Slewinski 2008]; ATP + alpha-D-glucose 1-phosphate <=> ADP-D-glucose + diphosphate [Boehlein 2008a]; ATP + alpha-D-glucose 1-phosphate <=> ADP-D-glucose + diphosphate (substrate binding structure and kinetics, regulation of wild-type and mutant enzymes, mapping the polymorphic sites important in altered allosteric properties, overview) [Boehlein 2008b]; in presence of 3-phosphoglycerate, enzyme follows a Theorell-Chance bi-bi mechanism with ATP binding first and ADP-Glc releasing last. 3-Phosphoglycerate increases the binding affinity for both substrates with little effect on velocity for the maize and chimeric maize/potato isoforms [Boehlein 2013]
Cofactors in Zea mays: ATP [Cossegal 2008, Georgelis 2009, Boehlein 2010a, Boehlein 2010b]
Metals and ions in Zea mays: Mg2+ (requirement) [Amir 1972, Kleczkowski 1991, Preiss 1978, Salamone 2000]; Mg2+ (6-8 mM) [Amir 1972]; no activation by Mn2+, Zn2+, NH4+, Na+ [Amir 1972]; Mg2+ [Boehlein 2008b, Georgelis 2008b, Boehlein 2010a, Boehlein 2010b]
Activators (+) in Zea mays: 3-phosphoglycerate (allosteric activation) [Amir 1972, Plaxton 1987]; 3-phosphoglycerate (activation) [Amir 1972, Plaxton 1987, Kleczkowski 1991, Preiss 1978]; D-fructose 6-phosphate (activation) [Amir 1972, Plaxton 1987, Kleczkowski 1991, Preiss 1978]; D-fructose 6-phosphate (less effective than 3-phosphoglycerate) [Amir 1972, Plaxton 1987]; D-ribose 5-phosphate (activation) [Amir 1972]; D-ribose 5-phosphate (less effective than 3-phosphoglycerate) [Amir 1972]; 2,3-diphosphoglycerate (no activation) [Plaxton 1987]; 2-phospho-D-glycerate (no activation) [Plaxton 1987]; D-fructose 1,6-bisphosphate (no activation) [Plaxton 1987]; D-Glucose 1,6-bisphosphate (no activation) [Plaxton 1987]; D-glucose 6-phosphate (activation) [Plaxton 1987, Kleczkowski 1991]; D-glucose 6-phosphate (less effective than 3-phosphoglycerate) [Plaxton 1987]; dihydroxyacetone phosphate (activation, less effective than 3-phosphoglycerate) [Plaxton 1987]; glyceraldehyde 3-phosphate (no activation) [Plaxton 1987]; not: fructose 2,6-bisphosphate, Ca2+/calmodulin [Plaxton 1987]; phosphoenolpyruvate (activation) [Plaxton 1987, Preiss 1978]; phosphoenolpyruvate (less effective than 3-phosphoglycerate) [Plaxton 1987]; pyruvate (not) [Plaxton 1987]; 3-phosphoglycerate (strong) [Kleczkowski 1991]; ADP (activation, less effective than 3-phosphoglycerate) [Kleczkowski 1991]; AMP (activation, less effective than 3-phosphoglycerate) [Kleczkowski 1991]; D-fructose 1,6-bisphosphate [Kleczkowski 1991, Salamone 2000]; pyridoxal 5'-phosphate (activation) [Kleczkowski 1991, Preiss 1978]; 1,6-Hexanediol bisphosphate (activation) [Preiss 1978]; 2-keto-3-deoxy phosphogluconate (activation) [Preiss 1978]; 2-oxobutyrate (slight activation, pyruvate analog) [Preiss 1978]; 3-phosphoglycerate (pH-dependent) [Preiss 1978]; 3-phosphoglycerate (pH-dependent, endosperm) [Preiss 1978]; D-fructose 1,6-bisphosphate (allosteric activator) [Preiss 1978]; D-ribose 5-phosphate (D-fructose 6-phosphate analog) [Preiss 1978]; deoxyribose 5-phosphate (activation, D-fructose 6-phosphate analog) [Preiss 1978]; glyceraldehyde 3-phosphate [Preiss 1978]; Hydroxypyruvate (slight activation, pyruvate analog) [Preiss 1978]; NADPH [Preiss 1978]; pyridoxal 5'-phosphate (allosteric activator) [Preiss 1978]; sedoheptulose 1,7-diphosphate (activation) [Preiss 1978]; 3-phosphoglycerate [Salamone 2000, Ballicora 2004, Linebarger 2005, Boehlein 2008a, Boehlein 2010a, Boehlein 2010b]; D-fructose 6-phosphate [Salamone 2000]
Activators (+) in Zea mays: 3-phosphoglycerate (the activities of recombinant maize and recombinant potato enzyme are comparable in the presence of 10 mM 3-phosphoglycerate, however in absence of 3-phosphoglycerate and phosphate the maize enzyme exhibits approximately 20fold more activity than does potato enzyme, in presence of both 3-phosphoglycerate and phosphate the maize enzyme is 47fold active than is the potato enzyme) [Burger 2003]; 3-phosphoglycerate (10 mM, 16fold stimulation, enzyme from maize endosperm) [Boehlein 2005]; D-fructose (25 mM, 1.3fold stimulation, enzyme from maize endosperm) [Boehlein 2005]; D-fructose 6-phosphate (25 mM, 15fold stimulation, enzyme from maize endosperm) [Boehlein 2005]; D-glucose 6-phosphate (25 mM, 12fold stimulation, enzyme from maize endosperm) [Boehlein 2005]; fructose-6-phosphate [Boehlein 2008a]; Fruf-beta-(2->1)-6-O-P-Glcp [Boehlein 2008a]; glucose-6-phosphate [Boehlein 2008a]; glycerol phosphate [Boehlein 2008a]; no activation by D-6-phosphogluconic acid, ribose 1,5-diphosphate, erythrose 4-phosphate, or methyl phosphate at 20 mM [Boehlein 2008a]; phosphoenolpyruvate [Boehlein 2008a]; ribose-5-phosphate [Boehlein 2008a]; 3-phosphoglycerate (activation of mutant Mos(1-198) is reduced compared to the wild-type enzyme, overview) [Boehlein 2008b]; mutant Mos(1-198) naturally occurs in a semiactivated state in the absence of an activator [Boehlein 2008b]; 3-phosphoglycerate (3-PGA) [Georgelis 2009]; ADP-glucose (in the absence of 3-phosphoglycerate, ADP-glucose stimulates catalytic acitvity, acting as a feedback product activator) [Boehlein 2010a]; phosphate (enhances AGPase activity al low substrate concentations) [Boehlein 2010a]; D-fructose 6-phosphate (allosteric activator) [Boehlein 2010b]; D-glucose 6-phosphate (allosteric activator) [Boehlein 2010b]; 3-phosphoglycerate (in presence of 3-phosphoglycerate, enzyme follows a Theorell-Chance bi-bi mechanism with ATP binding first and ADP-Glc releasing last. 3-Phosphoglycerate increases the binding affinity for both substrates with little effect on velocity for the maize and chimeric maize/potato isoforms. Activation constant Ka is 0.06 for maize enzyme and 0.03 for the chimeric enzyme) [Boehlein 2013]; fructose 6-phosphate (activation constant Ka is 0.53 for maize enzyme and 0.15 for the chimeric enzyme) [Boehlein 2013]
Inhibitors (-) in Zea mays: ADP [Amir 1972]; AMP [Amir 1972]; Cl- (not at 5 mM, only at 10 mM) [Amir 1972]; diphosphate [Amir 1972]; F- (not at 5 mM, only at 10 mM) [Amir 1972]; NO3- (not at 5 mM, only at 10 mM) [Amir 1972]; phosphate (allosteric inhibitor) [Amir 1972, Plaxton 1987]; phosphoenolpyruvate [Amir 1972, Preiss 1978]; pyruvate [Amir 1972]; SO42- (5 mM, weak) [Amir 1972]; UDP-glucose [Amir 1972]; F- (NaF) [Plaxton 1987]; Rabbit antiserum raised against spinach enzyme [Plaxton 1987]; phosphate [Kleczkowski 1991, Salamone 2000, Burger 2003, Smidansky 2003, Ballicora 2004, Boehlein 2005, Linebarger 2005, Georgelis 2009]; ADP (allosteric inhibitor; not) [Preiss 1978]; AMP (allosteric inhibitor; kinetics; not) [Preiss 1978]; phosphate (allosteric inhibitor; kinetics; plants, algae, cyanobacteriae) [Preiss 1978]; trehalose phosphate [Preiss 1978]; phosphate (phosphate binds tightly to the endosperm AGPase, but does not inhibit catalytic activity, it acts by displacing bound activators and returning the enzyme to its activity in their absence. Phosphate, in the absence of 3-PGA, also stabilizes maize endosperm AGPase) [Boehlein 2008a]; phosphate (mutant Mos(1-198) is significantly inhibited in the absence of 3-phosphoglycerate even at low Pi concentrations. Inhibition levels of wild-type and deletion mutants by phosphate, overview) [Boehlein 2008b]; ADP-glucose (in the presence of 3-phosphoglycerate, ADP-glucose is a competitve inhibitor with respect to ATP) [Boehlein 2010a]; inorganic phosphate (inhibitor in the absence of 3-phosphoglycerate and high substrate levels) [Boehlein 2010a]; inorganic phosphate [Boehlein 2010b]; ADP-alpha-D-glucose (in wild-type, competitive with ATP, noncompetitive with glucose 1-phosphate. In chimeric mutant, competitive with ATP, mixed type inhibition with glucose 1-phosphate) [Boehlein 2013]; diphosphate (in wild-type, mixed type inhibition with ATP, competitive with glucose 1-phosphate. In chimeric mutant, mixed type inhibition with ATP, competitive with glucose 1-phosphate) [Boehlein 2013]
Ki in Zea mays: 0.00038 mM for diphosphate (pH 7.4, 37°C) [Amir 1972]; 0.44 mM for phosphate (pH 7.4, 37°C, in presence of 1 mM 3-phosphoglycerate) [Plaxton 1987]; 9.8 mM for phosphate (pH 7.4, 37°C, in presence of 10 mM 3-phosphoglycerate) [Plaxton 1987]; 2.96 mM for phosphate (pH 7.4, 37°C, enzyme from maize endosperm) [Boehlein 2005]; 1 mM for phosphate (the phosphate inhibition pattern of Mos(1-198) is complex and biphasic. Inhibition at relatively high phosphate concentrations is less than predicted at low phosphate concentrations, the calculated Ki for phosphate is about1 mM before 50% inhibition and 36 mM after 50% inhibition. Inhibition kinetics of mutants in presence and absence of 3-phosphoglycerate) [Boehlein 2008b]; 1.4 mM for phosphate (wild-type enzyme, in presence of 3-phosphoglycerate) [Boehlein 2008b]; 8.7 mM for phosphate (mutant Mos(1-198), in presence of 3-phosphoglycerate) [Boehlein 2008b]; 1.83 mM for phosphate (mutant BT2/S163F, 15 mM 3-phosphoglycerate) [Georgelis 2009]; 2.28 mM for phosphate (mutant BT2/C382F, 15 mM 3-phosphoglycerate) [Georgelis 2009]; 3.21 mM for phosphate (mutant BT2/Q213H, 15 mM 3-phosphoglycerate) [Georgelis 2009]; 3.72 mM for phosphate (mutant BT2/P372A, 15 mM 3-phosphoglycerate) [Georgelis 2009]; 3.96 mM for phosphate (mutant BT2/H149S, 15 mM 3-phosphoglycerate) [Georgelis 2009]; 4.26 mM for phosphate (mutant BT2/D368S, 15 mM 3-phosphoglycerate) [Georgelis 2009]; 5.34 mM for phosphate (mutant BT2/T361C, 15 mM 3-phosphoglycerate) [Georgelis 2009]; 13.23 mM for phosphate (mutant BT2/C114A, 15 mM 3-phosphoglycerate) [Georgelis 2009]; 14.5 mM for phosphate (mutant BT2/V227R, 15 mM 3-phosphoglycerate) [Georgelis 2009]; 15.22 mM for phosphate (mutant BT2/E438Q, 15 mM 3-phosphoglycerate) [Georgelis 2009]; 16.8 mM for phosphate (wild type BT2/SH2, 15 mM 3-phosphoglycerate) [Georgelis 2009]; 17.61 mM for phosphate (mutant BT2/M172T, 15 mM 3-phosphoglycerate) [Georgelis 2009]; 17.93 mM for phosphate (mutant BT2/V502T, 15 mM 3-phosphoglycerate) [Georgelis 2009]; 18.36 mM for phosphate (mutant BT2/C424V, 15 mM 3-phosphoglycerate) [Georgelis 2009]; 20.43 mM for phosphate (mutant BT2/A508S, 15 mM 3-phosphoglycerate) [Georgelis 2009]; 0.007 mM for ADP-alpha-D-glucose (wild-type, substrate ATP, pH 7.4, 37°C) [Boehlein 2013]; 0.01 mM for ADP-alpha-D-glucose (chimeric mutant, substrate ATP, pH 7.4, 37°C) [Boehlein 2013]; 0.03 mM for diphosphate (chimeric mutant, substrate glucose 1-phosphate, presence of 3-phosphoglycerate, pH 7.4, 37°C) [Boehlein 2013]
Ki in Zea mays: 0.05 mM for ADP-alpha-D-glucose (chimeric mutant, substrate ATP, presence of 3-phosphoglycerate, pH 7.4, 37°C) [Boehlein 2013]; 0.075 mM for diphosphate (chimeric mutant, substrate ATP, presence of 3-phosphoglycerate, pH 7.4, 37°C) [Boehlein 2013]; 0.083 mM for ADP-alpha-D-glucose (chimeric mutant, substrate glucose 1-phosphate, presence of 3-phosphoglycerate, pH 7.4, 37°C) [Boehlein 2013]; 0.09 mM for ADP-alpha-D-glucose (chimeric mutant, substrate glucose 1-phosphate, pH 7.4, 37°C) [Boehlein 2013]; 0.09 mM for ADP-alpha-D-glucose (wild-type, substrate glucose 1-phosphate, pH 7.4, 37°C) [Boehlein 2013]; 0.1 mM for diphosphate (wild-type, substrate glucose 1-phosphate, presence of 3-phosphoglycerate, pH 7.4, 37°C) [Boehlein 2013]; 0.11 mM for diphosphate (wild-type, substrate ATP, presence of 3-phosphoglycerate, pH 7.4, 37°C) [Boehlein 2013]; 0.12 mM for ADP-alpha-D-glucose (wild-type, substrate ATP, presence of 3-phosphoglycerate, pH 7.4, 37°C) [Boehlein 2013]; 0.19 mM for diphosphate (wild-type, substrate glucose 1-phosphate, pH 7.4, 37°C) [Boehlein 2013]; 0.36 mM for diphosphate (chimeric mutant, substrate ATP, pH 7.4, 37°C) [Boehlein 2013]; 0.44 mM for diphosphate (chimeric mutant, substrate glucose 1-phosphate, pH 7.4, 37°C) [Boehlein 2013]; 0.9 mM for diphosphate (wild-type, substrate ATP, pH 7.4, 37°C) [Boehlein 2013]; 1.2 mM for ADP-alpha-D-glucose (wild-type, substrate glucose 1-phosphate, presence of 3-phosphoglycerate, pH 7.4, 37°C) [Boehlein 2013]
KM in Zea mays: 0.032 mM for ATP (pH 7.4, 37°C) [Amir 1972]; 0.033 mM for diphosphate (pH 7.4, 37°C) [Amir 1972]; 0.19 mM for alpha-D-glucose 1-phosphate (pH 7.4, 37°C) [Amir 1972]; 0.62 mM for ADP-glucose (pH 7.4, 37°C) [Amir 1972]; kinetic study [Plaxton 1987, Preiss 1978]; comparison of Km of proteolyzed and non-proteolyzed enzyme at pH 7.4 and pH 6.8 [Plaxton 1987]; 0.038 mM for alpha-D-glucose 1-phosphate (pH 8.0, 37°C) [Fuchs 1979]; 0.18 mM for ATP (pH 8.0, 37°C) [Fuchs 1979]; effect of activators on substrate kinetic parameters of bacterial enzymes [Preiss 1978]; KM-values for mosaic AGPases derived from protein motifs normally expressed in the Zea mays endosperm and the Solanum tuberosum tuber [Boehlein 2005]; 0.06 mM for alpha-D-glucose 1-phosphate (pH 7.4, 37°C, enzyme from Zea mays endosperm) [Boehlein 2005]; 0.12 mM for ATP (pH 7.4, 37°C, enzyme from Zea mays endosperm) [Boehlein 2005]; ordered kinetic mechanism, regulation of AGPase by effectors, detailed overview [Boehlein 2008a]; 0.018 mM for ATP (pH 7.4, 37°C, mutant Mos(1-198), in absence of 3-phosphoglycerate) [Boehlein 2008b]; 0.039 mM for ATP (pH 7.4, 37°C, mutant Mos(1-198, 430-475), in absence of 3-phosphoglycerate) [Boehlein 2008b]; 0.04 mM for ATP (pH 7.4, 37°C, mutant Mos(1-198, 377-429), in absence of 3-phosphoglycerate) [Boehlein 2008b]; 0.04 mM for ATP (pH 7.4, 37°C, mutant Mos(1-376), in absence of 3-phosphoglycerate) [Boehlein 2008b]; 0.044 mM for ATP (pH 7.4, 37°C, mutant Mos(1-277), in absence of 3-phosphoglycerate) [Boehlein 2008b]; 0.051 mM for ATP (pH 7.4, 37°C, mutant Mos(1-198), in presence of 3-phosphoglycerate) [Boehlein 2008b]; 0.056 mM for ATP (pH 7.4, 37°C, mutant Mos(1-198, 377-475), in absence of 3-phosphoglycerate) [Boehlein 2008b]; 0.074 mM for ATP (pH 7.4, 37°C, wild-type enzyme, in presence of 3-phosphoglycerate) [Boehlein 2008b]; 0.075 mM for ATP (pH 7.4, 37°C, wild-type enzyme, in absence of 3-phosphoglycerate) [Boehlein 2008b]; recombinant wild-type and mutant AGPase kinetic and allosteric properties for the forward and reverse reaction directions, overview [Georgelis 2008b]; 0.04 mM for alpha-D-glucose 1-phosphate (pH 7.4, 37°C, mutant BT2-TI) [Georgelis 2008b]; 0.05 mM for alpha-D-glucose 1-phosphate (pH 7.4, 37°C, wild-type BT2) [Georgelis 2008b]; 0.06 mM for alpha-D-glucose 1-phosphate (pH 7.4, 37°C, mutant MP-TI) [Georgelis 2008b]; 0.07 mM for ADP-D-glucose (pH 7.4, 37°C, mutant MP-TI) [Georgelis 2008b]; 0.08 mM for alpha-D-glucose 1-phosphate (pH 7.4, 37°C, mutant MP) [Georgelis 2008b]
KM in Zea mays: 0.11 mM for ADP-D-glucose (pH 7.4, 37°C, mutant MP) [Georgelis 2008b]; 0.11 mM for ATP (pH 7.4, 37°C, wild-type BT2 and mutant MP-TI) [Georgelis 2008b]; 0.13 mM for ATP (pH 7.4, 37°C, mutant MP) [Georgelis 2008b]; 0.15 mM for ATP (pH 7.4, 37°C, mutant BT2-TI) [Georgelis 2008b]; 0.33 mM for ADP-D-glucose (pH 7.4, 37°C, mutant BT2-TI) [Georgelis 2008b]; 0.48 mM for ADP-D-glucose (pH 7.4, 37°C, wild-type BT2) [Georgelis 2008b]; 2.32 mM for diphosphate (pH 7.4, 37°C, wild-type BT2) [Georgelis 2008b]; 4.07 mM for diphosphate (pH 7.4, 37°C, mutant BT2-TI) [Georgelis 2008b]; 5.87 mM for diphosphate (pH 7.4, 37°C, mutant MP-TI) [Georgelis 2008b]; 6.61 mM for diphosphate (pH 7.4, 37°C, mutant MP) [Georgelis 2008b]; 0.05 mM for alpha-D-glucose 1-phosphate (mutant BT2/E438Q) [Georgelis 2009]; 0.05 mM for alpha-D-glucose 1-phosphate (mutant BT2/P372A) [Georgelis 2009]; 0.06 mM for alpha-D-glucose 1-phosphate (mutant BT2/A508S) [Georgelis 2009]; 0.06 mM for alpha-D-glucose 1-phosphate (mutant BT2/M172T) [Georgelis 2009]; 0.06 mM for alpha-D-glucose 1-phosphate (mutant BT2/T361C) [Georgelis 2009]; 0.06 mM for alpha-D-glucose 1-phosphate (mutant BT2/V227R) [Georgelis 2009]; 0.06 mM for alpha-D-glucose 1-phosphate (mutant BT2/V502T) [Georgelis 2009]; 0.07 mM for alpha-D-glucose 1-phosphate (mutant BT2/C114A) [Georgelis 2009]; 0.07 mM for alpha-D-glucose 1-phosphate (mutant BT2/D368S) [Georgelis 2009]; 0.07 mM for alpha-D-glucose 1-phosphate (mutant BT2/H149S) [Georgelis 2009]; 0.07 mM for alpha-D-glucose 1-phosphate (mutant BT2/Q213H) [Georgelis 2009]; 0.07 mM for alpha-D-glucose 1-phosphate (wild type BT2/SH2) [Georgelis 2009]; 0.08 mM for alpha-D-glucose 1-phosphate (mutant BT2/C382F) [Georgelis 2009]; 0.09 mM for ATP (mutant BT2/A508S) [Georgelis 2009]; 0.09 mM for alpha-D-glucose 1-phosphate (mutant BT2/C424V) [Georgelis 2009]; 0.09 mM for ATP (mutant BT2/M172T) [Georgelis 2009]; 0.09 mM for alpha-D-glucose 1-phosphate (mutant BT2/S163F) [Georgelis 2009]; 0.11 mM for ATP (mutant BT2/D368S) [Georgelis 2009]; 0.12 mM for ATP (wild type BT2/SH2) [Georgelis 2009]; 0.13 mM for ATP (mutant BT2/E438Q) [Georgelis 2009]; 0.13 mM for ATP (mutant BT2/T361C) [Georgelis 2009]; 0.14 mM for ATP (mutant BT2/C114A) [Georgelis 2009]; 0.14 mM for ATP (mutant BT2/C424V) [Georgelis 2009]; 0.14 mM for ATP (mutant BT2/V227R) [Georgelis 2009]; 0.15 mM for ATP (mutant BT2/C382F) [Georgelis 2009]; 0.15 mM for ATP (mutant BT2/V502T) [Georgelis 2009]; 0.19 mM for ATP (mutant BT2/H149S) [Georgelis 2009]

References:
[Sowokinos 1982] Sowokinos, J.R.; Preiss, J. Pyrophphosphorylases in Solanum tuberosum, III. Purification, physical, and catalytic properties of ADPglucose pyrophophorylase in potatoes (1982), Plant Physiol., 69, 1459-1466.
[Sowokinos 1981] Sowokinos, J.R. Pyrophphosphorylases in Solanum tuberosum, II. Catalytic properties an reguation of ADP-glucose and UDP-glucose pyrophosphorylase activities in potatoes (1981), Plant Physiol., 68, 924-929.
[Amir 1972] Amir, J.; Cherry, J.H. Purification and properties of adenosine diphosphoglucose pyrophosphorylase from sweet corn (1972), Plant Physiol., 49, 893-897.
[Plaxton 1987] Plaxton, W.C.; Preiss, J. Purification and properties of nonproteolytic degraded ADPglucose pyrophosphorylase from maize endosperm (1987), Plant Physiol., 83, 105-112.
[Fuchs 1979] Fuchs, R.L.; Smith, J.D. The purification and characterization of ADP-glucose pyrophosphorylase A from developing maize seeds (1979), Biochim. Biophys. Acta, 566, 40-48.
[Hannah 1975] Hannah, L.C.; Nelson, O.E. Characterization of adenosine diphosphate glucose pyrophosphorylases from developing maize seeds (1975), Plant Physiol., 55, 297-302.
[Kleczkowski 1991] Kleczkowski, L.A.; Villand, P.; Lönneborg, A.; Olsen O.A.; Lüthi, E. Plant ADP-glucose pyrophosphoylase - recent advances and biotechnological perspectives (1991), Z. Naturforsch. C, 46c, 605-612.
[Preiss 1978] Preiss, J. Regulation of adenosine diphosphate glucose pyrophosphorylase (1978), Adv. Enzymol. Relat. Areas Mol. Biol., 46, 317-381.
[La Cognata 1995] La Cognata, U.; Willmitzer, L.; Müller-Röber, B. Molecular cloning and characterization of novel isoforms of potato ADP-glucose pyrophosphorylase (1995), Mol. Gen. Genet., 246, 538-548.
[Ballicora 1995] Ballicora, M.A.; Laughlin, M.J.; Fu, Y.; Okita, T.W.; Barry, G.F.; Preiss, J. Adenosine 5'-diphosphate-glucose pyrophosphorylase from potato tuber. Significance of the N terminus of the small subunit for catalytic properties and heat stability (1995), Plant Physiol., 109, 245-251.
[Crevillen 2003] Crevillen, P.; Ballicora, M.A.; Merida, A.; Preiss, J.; Romero, J.M. The different large subunit isoforms of Arabidopsis thaliana ADP-glucose pyrophosphorylase confer distinct kinetic and regulatory properties to the heterotetrameric enzyme (2003), J. Biol. Chem., 278, 28508-28515.
[Greene 1998] Greene, T.W.; Hannah, L.C. Enhanced stability of maize endosperm ADP-glucose pyrophosphorylase is gained through mutants that alter subunit interactions (1998), Proc. Natl. Acad. Sci. USA, 95, 13342-13347.
[Salamone 2000] Salamone, P.R.; Greene, T.W.; Kavakli, I.H.; Okita, T.W. Isolation and characterization of a higher plant ADP-glucose pyrophosphorylase small subunit homotetramer (2000), FEBS Lett., 482, 113-118.
[Burger 2003] Burger, B.T.; Cross, J.M.; Shaw, J.R.; Caren, J.R.; Greene, T.W.; Okita, T.W.; Hannah, L.C. Relative turnover numbers of maize endosperm and potato tuber ADP-glucose pyrophosphorylases in the absence and presence of 3-phosphoglyceric acid (2003), Planta, 217, 449-456.
[Smidansky 2003] Smidansky, E.D.; Martin, J.M.; Hannah, L.C.; Fischer, A.M.; Giroux, M.J. Seed yield and plant biomass increases in rice are conferred by deregulation of endosperm ADP-glucose pyrophosphorylase (2003), Planta, 216, 656-664.
[Johnson 2003] Johnson, P.E.; Patron, N.J.; Bottrill, A.R.; Dinges, J.R.; Fahy, B.F.; Parker, M.L.; Waite, D.N.; Denyer, K. A low-starch barley mutant, riso 16, lacking the cytosolic small subunit of ADP-glucose pyrophosphorylase, reveals the importance of the cytosolic isoform and the identity of the plastidial small subunit (2003), Plant Physiol., 131, 684-696.
[Jin 2005] Jin, X.; Ballicora, M.A.; Preiss, J.; Geiger, J.H. Crystal structure of potato tuber ADP-glucose pyrophosphorylase (2005), EMBO J., 24, 694-704.
[Hwang 2005] Hwang, S.K.; Salamone, P.R.; Okita, T.W. Allosteric regulation of the higher plant ADP-glucose pyrophosphorylase is a product of synergy between the two subunits (2005), FEBS Lett., 579, 983-990.
[Ballicora 2004] Ballicora, M.A.; Iglesias, A.A.; Preiss, J. ADP-glucose pyrophosphorylase: A regulatory enzyme for plant starch synthesis (2004), Photosynth. Res., 79, 1-24.
[Cross 2004] Cross, J.M.; Clancy, M.; Shaw, J.R.; Greene, T.W.; Schmidt, R.R.; Okita, T.W.; Hannah, L.C. Both subunits of ADP-glucose pyrophosphorylase are regulatory (2004), Plant Physiol., 135, 137-144.
[Boehlein 2005] Boehlein, S.K.; Sewell, A.K.; Cross, J.; Stewart, J.D.; Hannah, L.C. Purification and characterization of adenosine diphosphate glucose pyrophosphorylase from maize/potato mosaics (2005), Plant Physiol., 138, 1552-1562.
[Linebarger 2005] Linebarger, C.R.; Boehlein, S.K.; Sewell, A.K.; Shaw, J.; Hannah, L.C. Heat stability of maize endosperm ADP-glucose pyrophosphorylase is enhanced by insertion of a cysteine in the N-terminus of the small subunit (2005), Plant Physiol., 139, 1625-1634.
[Meyer 2004] Meyer, F.D.; Smidansky, E.D.; Beecher, B.; Greene, T.W.; Giroux, M.J. The maize Sh2r6hs ADP-glucose pyrophosphorylase (AGP) large subunit confers enhanced AGP properties in transgenic wheat (Triticum aestivum) (2004), Plant Sci., 167, 899-911.
[Hwang 2004] Hwang, S.K.; Salamone, P.R.; Kavakli, H.; Slattery, C.J.; Okita, T.W. Rapid purification of the potato ADP-glucose pyrophosphorylase by polyhistidine-mediated chromatography (2004), Protein Expr. Purif., 38, 99-107.
[Roesti 2007a] Roesti, S.; Denyer, K. Two paralogous genes encoding small subunits of ADP-glucose pyrophosphorylase in maize, Bt2 and L2, replace the single alternatively spliced gene found in other cereal species (2007), J. Mol. Evol., 65, 316-327.
[Chen 2007] Chen, L.S.; Qi, Y.P. Dithiothreitol decreases in vitro activity of ADP-glucose pyrophosphorylase from leaves of apple (Malus domestica Borkh.) and many other plant species (2007), Phytochem. Anal., 18, 300-305.
[Smidansky 2007] Smidansky, E.D.; Meyer, F.D.; Blakeslee, B.; Weglarz, T.E.; Greene, T.W.; Giroux, M.J. Expression of a modified ADP-glucose pyrophosphorylase large subunit in wheat seeds stimulates photosynthesis and carbon metabolism (2007), Planta, 225, 965-976.
[Georgelis 2008a] Georgelis, N.; Braun, E.L.; Hannah, L.C. Duplications and functional divergence of ADP-glucose pyrophosphorylase genes in plants (2008), BMC Evol. Biol., 8, 232.
[Hwang 2008] Hwang, S.K.; Nagai, Y.; Kim, D.; Okita, T.W. Direct appraisal of the potato tuber ADP-glucose pyrophosphorylase large subunit in enzyme function by study of a novel mutant form (2008), J. Biol. Chem., 283, 6640-6647.
[Oliver 2008] Oliver, S.N.; Tiessen, A.; Fernie, A.R.; Geigenberger, P. Decreased expression of plastidial adenylate kinase in potato tubers results in an enhanced rate of respiration and a stimulation of starch synthesis that is attributable to post-translational redox-activation of ADP-glucose pyrophosphorylase (2008), J. Exp. Bot., 59, 315-325.
[Slewinski 2008] Slewinski, T.L.; Ma, Y.; Baker, R.F.; Huang, M.; Meeley, R.; Braun, D.M. Determining the role of Tie-dyed1 in starch metabolism: epistasis analysis with a maize ADP-glucose pyrophosphorylase mutant lacking leaf starch (2008), J. Hered., 99, 661-666.
[Boehlein 2008a] Boehlein, S.K.; Shaw, J.R.; Stewart, J.D.; Hannah, L.C. Heat stability and allosteric properties of the maize endosperm ADP-glucose pyrophosphorylase are intimately intertwined (2008), Plant Physiol., 146, 289-299.
[Boehlein 2008b] Boehlein, S.K.; Shaw, J.R.; Stewart, J.D.; Hannah, L.C. Characterization of an autonomously activated plant adenosine diphosphate glucose pyrophosphorylase (2008), Plant Physiol., 149, 318-326.
[Georgelis 2008b] Georgelis, N.; Hannah, L.C. Isolation of a heat-stable maize endosperm ADP-glucose pyrophosphorylase variant (2008), Plant Sci., 175, 247-254.
[Tuncel 2008] Tuncel, A.; Kavakli, I.H.; Keskin, O. Insights into subunit interactions in the heterotetrameric structure of potato ADP-glucose pyrophosphorylase (2008), Biophys. J., 95, 3628-3639.
[Kim 2009] Kim, T.W.; Goo, Y.M.; Lee, C.H.; Lee, B.H.; Bae, J.M.; Lee, S.W. The sweet potato ADP-glucose pyrophosphorylase gene (ibAGP1) promoter confers high-level expression of the GUS reporter gene in the potato tuber (2009), C. R. Biol., 332, 876-885.
[Cossegal 2008] Cossegal, M.; Chambrier, P.; Mbelo, S.; Balzergue, S.; Martin-Magniette, M.L.; Moing, A.; Deborde, C.; Guyon, V.; Perez, P.; Rogowsky, P. Transcriptional and metabolic adjustments in ADP-glucose pyrophosphorylase-deficient bt2 maize kernels (2008), Plant Physiol., 146, 1553-1570.
[Georgelis 2009] Georgelis, N.; Shaw, J.R.; Hannah, L.C. Phylogenetic analysis of ADP-glucose pyrophosphorylase subunits reveals a role of subunit interfaces in the allosteric properties of the enzyme (2009), Plant Physiol., 151, 67-77.
[Boehlein 2010a] Boehlein, S.K.; Shaw, J.R.; Stewart, J.D.; Hannah, L.C. Studies of the kinetic mechanism of maize endosperm ADP-glucose pyrophosphorylase uncovered complex regulatory properties (2010), Plant Physiol., 152, 1056-1064.
[Boehlein 2010b] Boehlein, S.K.; Shaw, J.R.; Hannah, L.C.; Stewart, J.D. Probing allosteric binding sites of the maize endosperm ADP-glucose pyrophosphorylase (2010), Plant Physiol., 152, 85-95.
[Baris 2009] Baris, I.; Tuncel, A.; Ozber, N.; Keskin, O.; Kavakli, I.H. Investigation of the interaction between the large and small subunits of potato ADP-glucose pyrophosphorylase (2009), PLoS Comput. Biol., 5, e1000546.
[Boehlein 2013] Boehlein, S.K.; Shaw, J.R.; Hwang, S.K.; Stewart, J.D.; Curtis Hannah, L. Deciphering the kinetic mechanisms controlling selected plant ADP-glucose pyrophosphorylases (2013), Arch. Biochem. Biophys., 535, 215-226.
[Boehlein 2015] Boehlein, S.K.; Shaw, J.R.; Stewart, J.D.; Sullivan, B.; Hannah, L.C. Enhancing the heat stability and kinetic parameters of the maize endosperm ADP-glucose pyrophosphorylase using iterative saturation mutagenesis (2015), Arch. Biochem. Biophys., 568, 28-37.
[Wakuta 2013] Wakuta, S.; Shibata, Y.; Yoshizaki, Y.; Saburi, W.; Hamada, S.; Ito, H.; Hwang, S.K.; Okita, T.W.; Matsui, H. Modulation of allosteric regulation by E38K and G101N mutations in the potato tuber ADP-glucose pyrophosphorylase (2013), Biosci. Biotechnol. Biochem., 77, 1854-1859.
[Cakir 2015] Cakir, B.; Tuncel, A.; Green, A.R.; Koper, K.; Hwang, S.K.; Okita, T.W.; Kang, C. Substrate binding properties of potato tuber ADP-glucose pyrophosphorylase as determined by isothermal titration calorimetry (2015), FEBS Lett., 589, 1444-1449.